Organism: Pseudomonas aeruginosa PAO1
Location: Cytoplasmic
General function: chemotaxis, signal transduction
Specific function: signal transducer activity

## Gene Ontology
Component: intracellular
Function: signal transducer activity
Process: chemotaxis; signal transduction

Protein: probable purine-binding chemotaxis protein (PA0177)